Ibuprofen
Ovis aries, Comparative Toxicogenomics Database, MeSH D007052

Ibuprofen binds to protein:
- PTGS1, PTGS2 (PMID 22091869)

Interactions in context:
- Ibuprofen analog inhibits the reaction [Arachidonic Acid results in increased activity of PTGS1 protein] (PMID 11755111)
- Ibuprofen inhibits the reaction [Indomethacin results in decreased activity of PTGS1 protein] (PMID 12398900)
- Ibuprofen analog inhibits the reaction [Arachidonic Acid results in increased activity of PTGS2 protein] (PMID 11755111)
- Ibuprofen inhibits the reaction [Ketorolac binds to PTGS2 protein] (PMID 22091869)
- Ketorolac inhibits the reaction [Ibuprofen binds to PTGS2 protein] (PMID 22091869)
